Characterised fungal biosynthetic genes: arthripenoids (FunBGCs)

Organism: Arthrinium sp. NF2194

Genes, in cluster order
- atnG (AYO60880.1): polyketide synthase AtnG